SAFB2: pathway-derived functional interactions
Reactome functional interaction network. Organism: Homo sapiens.

- SAFB2 is acted on by [expression control] NRF1, YY1.